Category: Urban cutaneous leishmaniasis
Organism: Homo sapiens
Source: DisGeNet, disease

Members (8):
- CCL2, CXCL8, IFNG, IL10, IL1B, IL4, MMP2, TNF